Pathway figure: Graphic illustration of molecular autophagic pathway
Paper: The Exploitation of Liposomes in the Inhibition of Autophagy to Defeat Drug Resistance. Maria Condello, et al. Front Pharmacol. 2020;11:787. PMC7272661, F2
Possible Homo sapiens genes, matched automatically to the figure's text: ULK1, ATG13, ATG101, MTOR, ATG14, AMBRA1, UVRAG, ATG12, ATG5, ATG7, ATG10, ATG3, FYCO1
Possible Mus musculus genes, matched automatically to the figure's text: Ulk1, Atg13, Atg101, Mtor, Atg14, Ambra1, Uvrag, Atg12, Atg5, Atg7, Atg10, Atg3, Rab7, Fyco1

Caption: Graphic illustration of molecular autophagic pathway. Induction of autophagy characterized by mTOR inhibition, activation of AMPK, ULK1 and PtdIns3K complexes. (A) Regulation of phagophore elongation by ATG12-ATG5-ATG16 complex. (B) Autophagosome formation mediated by LC3 maturation, and finally (C) autophagolysosome formation mediated by LC3, Rab7, and FYCO1 proteins.
